A compound

## Properties
- Formula: C16H12O8
- Exact mass: 332.0532
- Mol weight: 332.26

## Reactions
- S-Adenosyl-L-methionine + Gossypetin <=> S-Adenosyl-L-homocysteine + this compound (R04398, EC 2.1.1.88)

## Classification
- Lipids > PK  Polyketides > PK12 Flavonoids > PK1211 Flavones and Flavonols
- Phytochemical compounds > Flavonoids > Flavonoids > Flavonols

Name of this compound: Corniculatusin
KEGG compound C04527
Also called: 3,3',4',5,7-Pentahydroxy-8-methoxyflavone

## Cross-references
- CAS: 27500-34-1
- PubChem: 7138
- ChEBI: 28018
- LIPIDMAPS: LMPK12113234
- KNApSAcK: C00004724
- J-GLOBAL: J94.555B
